# T cell receptor

Organism: Homo sapiens

## Subunits
T cell receptor alpha constant (TRAC, UniProt P01848). Constant region of T cell receptor (TR) alpha chain (PubMed:24600447). Alpha-beta T cell receptors are antigen specific receptors which are essential to the immune response and are present on the cell surface of T lymphocytes. Recognize peptide-major histocompatibility (MH) (pMH) complexes that are displayed by antigen presenting cells (APC), a prerequisite for efficient T cell adaptive immunity against pathogens (PubMed:25493333). Binding of alpha-beta TR to pMH complex initiates TR-CD3 clustering on the cell surface and intracellular activation of LCK that phosphorylates the ITAM motifs of CD3G, CD3D, CD3E and CD247 enabling the recruitment of ZAP70. In turn ZAP70 phosphorylates LAT, which recruits numerous signaling molecules to form the LAT signalosome. The LAT signalosome propagates signal branching to three major signaling pathways, the calcium, the mitogen-activated protein kinase (MAPK) kinase and the nuclear factor NF-kappa-B (NF-kB) pathways, leading to the mobilization of transcription factors that are critical for gene expression and essential for T cell growth and differentiation (PubMed:23524462). The T cell repertoire is generated in the thymus, by V-(D)-J rearrangement. This repertoire is then shaped by intrathymic selection events to generate a peripheral T cell pool of self-MH restricted, non-autoaggressive T cells. Post-thymic interaction of alpha-beta TR with the pMH complexes shapes TR structural and functional avidity (PubMed:15040585).
T cell receptor beta constant 1 (TRBC1, UniProt P01850). Constant region of T cell receptor (TR) alpha chain (PubMed:24600447). Alpha-beta T cell receptors are antigen specific receptors which are essential to the immune response and are present on the cell surface of T lymphocytes. Recognize peptide-major histocompatibility (MH) (pMH) complexes that are displayed by antigen presenting cells (APC), a prerequisite for efficient T cell adaptive immunity against pathogens (PubMed:25493333). Binding of alpha-beta TR to pMH complex initiates TR-CD3 clustering on the cell surface and intracellular activation of LCK that phosphorylates the ITAM motifs of CD3G, CD3D, CD3E and CD247 enabling the recruitment of ZAP70. In turn ZAP70 phosphorylates LAT, which recruits numerous signaling molecules to form the LAT signalosome. The LAT signalosome propagates signal branching to three major signaling pathways, the calcium, the mitogen-activated protein kinase (MAPK) kinase and the nuclear factor NF-kappa-B (NF-kB) pathways, leading to the mobilization of transcription factors that are critical for gene expression and essential for T cell growth and differentiation (PubMed:23524462). The T cell repertoire is generated in the thymus, by V-(D)-J rearrangement. This repertoire is then shaped by intrathymic selection events to generate a peripheral T cell pool of self-MH restricted, non-autoaggressive T cells. Post-thymic interaction of alpha-beta TR with the pMH complexes shapes TR structural and functional avidity (PubMed:15040585).

## Regulation
[T cell receptor:T-cell surface glycoprotein CD3] activates (+) Tyrosine-protein kinase Lck
Antigen activates (+) [T cell receptor:T-cell surface glycoprotein CD3]
[T cell receptor:T-cell surface glycoprotein CD3] activates (+) Tyrosine-protein kinase ZAP-70
[T cell receptor:T-cell surface glycoprotein CD3] activates (+) Tyrosine-protein kinase Fyn without Mg